Curated chemical-gene interactions, Comparative Toxicogenomics Database
Organism: Homo sapiens

Interactions in context:
- the compound binds to and results in decreased activity of THRB protein (PMID 27633901)

Compound: 2-phenyl-2-propanol (MeSH C017623)
